PRKCE (Homo sapiens): relations recorded in PhosphoSitePlus

PRKCE changes the state of ADAM17 [PMID 12058067, 18187448, 18722532, 20188673, 21570469, 21586567 and 13 more]; IKBKB [PMID 8614802, 9346484, 10022904, 10195894, 10433815, 10823818 and 37 more]; OCLN [PMID 11054866, 16793902, 19114660, 21536752, 21545357, 21983960 and 3 more].
PRKCE controls phosphorylation of ADAM17 [PMID 12058067, 18187448, 18722532, 20188673, 21570469, 21586567 and 13 more]; ADAP1 [PMID 12893243]; ALDH2 [PMID 28056995]; ATF2 [PMID 22304920, 26645581]; AURKB [PMID 18691976, 22067460, 23186163, 23749302, 24719451, 27251275 and 2 more]; BAD [PMID 10558990, 10611223, 10926925, 10976111, 11020382, 11085518 and 134 more]; CHAT [PMID 12486117, 15381704]; CORO1B [PMID 16027158, 17350576, 22619279, 25800056, 27592029, 33275893]; CREB1 [PMID 7798217, 7876182, 8552098, 8887554, 9528766, 9687510 and 114 more]; CTNND1 [PMID 15684660, 17081983, 17494752, 18212344, 18220336, 18578522 and 45 more]; EGFR [PMID 1556153, 1860884, 2984676, 2987962, 3379075, 6090944 and 14 more]; FGFR1 [PMID 23564461]; GJA1 [PMID 15534005, 17629739, 17724204, 18665255, 21983960, 22737133 and 14 more]; GLS [PMID 29515166]; GNAI2 [PMID 20043990, 21712546, 23911959, 25814448]; IKBKB [PMID 9346484, 10022904, 10195894, 10823818, 11325957, 11460167 and 25 more]; IQGAP1 [PMID 15355962, 15695813, 18669648, 20068231, 20815410, 21349850 and 14 more]; ITGB1 [PMID 14502569, 14660602, 15949469, 16405888, 19115199, 21983960 and 6 more]; KCNK3 [PMID 18516069, 23229553, 25437921]; KEAP1 [PMID 24127568]; KIR3DL1 [PMID 17911614]; KRT18 [PMID 7523419, 8522590, 10623656, 11917136, 15368451, 16424149 and 23 more]; MAPT [PMID 7706316, 9108484, 9614189, 10090741, 11104762, 17562708 and 6 more]; MCU [PMID 26341627, 32499574]; MET [PMID 8294430, 15075332, 23618918, 24634221, 27147579, 27281782].
PRKCE controls phosphorylation of MIIP [PMID 18220336, 19651622, 21406692, 21712546, 22115753, 22251793 and 13 more]; NANOG [PMID 23708658, 24678451, 27880719, 30728896]; NREP [PMID 16229809]; OCLN [PMID 19114660, 21536752, 21545357, 21983960, 22617229, 23758859 and 1 more]; PKM [PMID 15592455, 16464493, 16497976, 16946300, 17360941, 17646646 and 31 more]; PPP1R14A [PMID 11287002, 12144526, 12495628, 12563012, 12604330, 12804574 and 10 more]; PRKD1 [PMID 11741879, 11912133, 11948398, 12409308, 14607845, 15024053 and 54 more]; PRKD2 [PMID 11062248, 12058027, 16928771, 17192257, 17962809, 18669648 and 25 more]; RAB11A [PMID 22188018, 28696251]; RAB5A [PMID 24872409]; RPS6KB2 [PMID 12529391]; SLC6A2 [PMID 16740633, 23979140]; STAT3 [PMID 7543024, 9153303, 9305919, 10521505, 10542198, 10660304 and 183 more]; TET1 [PMID 36989375]; TICAM2 [PMID 16757566]; TNNI3 [PMID 12551921, 15134451, 22456184, 22972900, 24116014, 24466001]; TRPV1 [PMID 18701070, 24920628, 33027667]; UGT1A7 [PMID 15845768]; XIAP [PMID 14645242, 17537996, 23749209, 26314849, 28977846, 30867140 and 3 more].
PRKCE has its phosphorylation controlled by GSK3B [PMID 18458086, 18604201, 18691976, 25159151, 25850435, 27251275 and 1 more]; MAPK11 [PMID 18604201, 18691976, 25159151, 34143863]; MAPK14 [PMID 18604201, 18691976, 25159151, 34143863]; MTOR [PMID 10945988, 11085936, 11964154, 15949469, 18037521, 18510355 and 18 more]; PDPK1 [PMID 10945988, 11085936, 11964154, 21806543, 24275569]; PRKCA [PMID 18237277, 18458086, 18604201, 18669648, 18691976, 23186163 and 6 more].